PRKCQ (Homo sapiens): relations recorded in HumanCyc
The pairs below are inferred automatically from reactions and complexes. Any citations are for those, not for the pair itself.

PRKCQ catalyses a step that follows the step catalysed by OGA [PMID 11788610].